NtrC regulon
Geobacter sp. M21, RegPrecise 3

Biological process: Nitrogen assimilation
Effector: Phosphorylated NtrB, signal histidine kinase
Regulator family: Fis
Regulator locus tag: GM21_1405
Regulog: NtrC - Desulfuromonadales
Regulator type: Transcription factor
Regulation mode: activator (repressor)
Size: 7 genes in 4 operons
Method: comparative genomics reconstruction; positions are relative to the first gene's start codon

Regulated operons:
Operon glnB-glnA
  Site: TGCCGGAATGTTGTGCA at -158 (score 4.2)
  glnB (GM21_1183): Nitrogen regulatory protein P-II
  glnA (GM21_1184): Glutamine synthetase type I (EC 6.3.1.2)
Operon nifR-ntrB-ntrC
  Site: TGCTCATTTTTTAGGCA at -36 (score 5.1)
  nifR (GM21_1403): Predicted oxidoreductase, FAD binding
  ntrB (GM21_1404): Nitrogen regulation protein NR(II) (EC 2.7.3.-)
  ntrC (GM21_1405): Nitrogen regulation protein NR(I), Fis family
Operon Gmet_0693
  Site: TGCACAAACAATAGGCT at -311 (score 4.1)
  Gmet_0693 (GM21_3137): Conserved hypothetical protein
Operon gdhA
  Sites: TGCATGTTTTTCGGGCA at -143 (score 4.8); TGCATACAAATGTGGCA at -100 (score 4.3)
  gdhA (GM21_0175): NADP-specific glutamate dehydrogenase (EC 1.4.1.4)
